(R,R)-butanediol biosynthesis (MetaCyc pathway; reactions matched in BKMS-react)

1. (R,R)-butane-2,3-diol + NAD+ = (R)-acetoin + NADH + H+
   enzyme: alcohol dehydrogenase (EC 1.1.1.1) [Homo sapiens ADH1A, ADH1B, ADH1C, ADH6, ADH7, ADH5; Mus musculus Adh1, Adh7, Adh5; Saccharomyces cerevisiae S288C ADH1, ADH2, ADH3, ADH4, ADH5, SFA1; Escherichia coli K-12 yiaY, adhE, adhP, eutG, frmA; Arabidopsis thaliana ADH1, At1g22430, At1g22440, At1g32780, At1g64710, At4g22110, At5g24760, At5g42250, ADH2]; (R,R)-butanediol dehydrogenase (EC 1.1.1.4) [Homo sapiens SORD; Saccharomyces cerevisiae S288C BDH1; Bacillus subtilis subsp. subtilis str. 168 bdhA]; glycerol dehydrogenase (EC 1.1.1.6) [Escherichia coli K-12 gldA]; alcohol dehydrogenase [NAD(P)+] (EC 1.1.1.71) [Homo sapiens CBR1; Mus musculus Cbr1]; hydroxypyruvate reductase (EC 1.1.1.81) [Homo sapiens GRHPR; Mus musculus Grhpr; Saccharomyces cerevisiae S288C GOR1; Escherichia coli K-12 ghrA, ghrB; Arabidopsis thaliana HPR2, HPR3]; meso-2,3-butandiol dehydrogenase (EC 1.1.1.B20)
   note: natural substrates
   ids: KEGG R02946; MetaCyc RR-BUTANEDIOL-DEHYDROGENASE-RXN; SABIO-RK 15100,2802; BRENDA BR26052,BS165092,BS421731
Gene names in square brackets are Swiss-Prot proteins with that EC number.